GNA12 (G protein subunit alpha 12)
Homo sapiens, CollecTRI2

Regulator class: other regulator or complex
Content: signed links from curated resources and from text mining of abstracts (ExTRI2); counts in brackets are statements of an increase or a decrease

Activated targets (1):
- RFFL (ring finger and FYVE like domain containing E3 ubiquitin protein ligase): SIGNOR (2 up, 0 down); PMID 22609986
